LINC00312: innate immunity interactions
Curated in InnateDB. Organism: Homo sapiens.

Phosphorylation of LINC00312 by SRPK1 (phosphorylation reaction; SRPK1 as enzyme, LINC00312 as enzyme target). protein kinase assay, PMID 23602568